Regulon: T-box(His) regulon
Species: Streptococcus mutans UA159
Database: RegPrecise 3
Biological process: Amino acid metabolism
Effector: His-tRNA
Regulator family: RF00230
Regulog: T-box(His) - Streptococcaceae
Regulator type: RNA regulatory element
Size: 13 genes in 1 operons
Method: comparative genomics reconstruction; positions are relative to the first gene's start codon

Regulated operons:
- hisC-hisZ-hisG-hisD-serB-hisB-SMU.1267c-hisH-hisA-hisF-hisI-SMU.1262c-hisE. Element: TAGAAAAGCGATGAG... at -277 (score 70.1). Genes: hisC (SMU.1273): Histidinol-phosphate aminotransferase (EC 2.6.1.9); hisZ (SMU.1272): ATP phosphoribosyltransferase regulatory subunit (EC 2.4.2.17); hisG (SMU.1271): ATP phosphoribosyltransferase catalytic subunit (EC 2.4.2.17); hisD (SMU.1270): Histidinol dehydrogenase (EC 1.1.1.23); serB (SMU.1269): Phosphoserine phosphatase (EC 3.1.3.3); hisB (SMU.1268): Imidazoleglycerol-phosphate dehydratase (EC 4.2.1.19); SMU.1267c: hypothetical protein; hisH (SMU.1266): Imidazole glycerol phosphate synthase amidotransferase subunit (EC 2.4.2.-); hisA (SMU.1265): Phosphoribosylformimino-5-aminoimidazole carboxamide ribotide isomerase (EC 5.3.1.16); hisF (SMU.1264): Imidazole glycerol phosphate synthase cyclase subunit (EC 4.1.3.-); hisI (SMU.1263): Phosphoribosyl-AMP cyclohydrolase (EC 3.5.4.19); SMU.1262c: hypothetical protein; hisE (SMU.1261c): Phosphoribosyl-ATP pyrophosphatase (EC 3.6.1.31).
